L-cysteine degradation II

Organism: Homo sapiens
Source: HumanCyc (Pathway Commons 12) LCYSDEG-PWY

Steps:

1. L-cysteine + H2O → ammonia + pyruvate + hydrogen sulfide + H+
Reaction: cys + H2O → ammonia + H+ + hydrogen sulfide + pyruvate
Compartment: cytosol
Enzyme or catalyst: Cystathionine gamma-lyase (CTH) (EC 4.4.1.1)

Members (1): CTH